Regulated entity: SLC4A3
Type: protein
Organism: Homo sapiens
Identifier: P48751
Protein name: Anion exchange protein 3

Curated causal relations that act on it:
1. PRKCE (Protein kinase C epsilon type) up-regulates the activity of SLC4A3 by phosphorylation at Ser67 (EKPSRSYsERDFEFH).
  Evidence (PMID 11739292; Homo sapiens, HEK-293 cell): We conclude that following Ang II stimulation of cells, PKCepsilon phosphorylates serine 67 of the AE3 cytoplasmic domain, inducing the Ang II-induced increase in anion transport observed in the hypertrophic myocardium.